RHEA:70851: K(+)(in) + L-aspartate(out) + 3 Na(+)(out) + H(+)(out) = K(+)(out) + L-aspartate(in) + 3 Na(+)(in) + H(+)(in)

Left side:
- K(+) [potassium(1+)] (inside): CHEBI:29103; formula K, charge 1; SMILES [K+]
- L-aspartate [L-aspartate(1−)] (outside): CHEBI:29991; formula C4H6NO4, charge -1; SMILES [NH3+][C@@H](CC(=O)[O-])C(=O)[O-]
- H(+) [hydron] (outside): CHEBI:15378; formula H, charge 1; SMILES [H+]
- 3 x Na(+) [sodium(1+)] (outside): CHEBI:29101; formula Na, charge 1; SMILES [Na+]
Right side:
- K(+) [potassium(1+)] (outside): CHEBI:29103; formula K, charge 1; SMILES [K+]
- L-aspartate [L-aspartate(1−)] (inside): CHEBI:29991; formula C4H6NO4, charge -1; SMILES [NH3+][C@@H](CC(=O)[O-])C(=O)[O-]
- H(+) [hydron] (inside): CHEBI:15378; formula H, charge 1; SMILES [H+]
- 3 x Na(+) [sodium(1+)] (inside): CHEBI:29101; formula Na, charge 1; SMILES [Na+]
Reaction SMILES (left to right): [K+].[NH3+][C@@H](CC(=O)[O-])C(=O)[O-].[Na+].[Na+].[Na+].[H+]>>[K+].[NH3+][C@@H](CC(=O)[O-])C(=O)[O-].[Na+].[Na+].[Na+].[H+]
Status: approved, transport across a membrane, chemically balanced.

Enzymes curated in Swiss-Prot (19 proteins, 7 organisms):
- Homo sapiens (Human): SLC1A7, Excitatory amino acid transporter 5 (O00341; experimental; PMID:9108121); SLC1A3, Excitatory amino acid transporter 1 (P43003; experimental; PMID:7521911); SLC1A2, Excitatory amino acid transporter 2 (P43004; experimental; PMID:7521911); SLC1A1, Excitatory amino acid transporter 3 (P43005; experimental; PMID:7521911); SLC1A6, Excitatory amino acid transporter 4 (P48664; experimental; PMID:7791878)
- Ambystoma tigrinum (Eastern tiger salamander): SLC1A3, Excitatory amino acid transporter 1 (O57321; by similarity)
- Bos taurus (Bovine): SLC1A3, Excitatory amino acid transporter 1 (P46411; by similarity); SLC1A1, Excitatory amino acid transporter 3 (Q95135; by similarity)
- Canis lupus familiaris (Dog) (Canis familiaris): SLC1A6, Excitatory amino acid transporter 4 (Q9N1R2; by similarity)
- Mus musculus (Mouse): Slc1a6, Excitatory amino acid transporter 4 (O35544; by similarity); Slc1a2, Excitatory amino acid transporter 2 (P43006; by similarity); Slc1a1, Excitatory amino acid transporter 3 (P51906; by similarity); Slc1a3, Excitatory amino acid transporter 1 (P56564; by similarity); Slc1a7, Excitatory amino acid transporter 5 (Q8JZR4; by similarity)
- Oryctolagus cuniculus (Rabbit): SLC1A1, Excitatory amino acid transporter 3 (P31597; by similarity)
- Rattus norvegicus (Rat): Slc1a6, Excitatory amino acid transporter 4 (O35921; by similarity); Slc1a3, Excitatory amino acid transporter 1 (P24942; by similarity); Slc1a2, Excitatory amino acid transporter 2 (P31596; by similarity); Slc1a1, Excitatory amino acid transporter 3 (P51907; by similarity)

Literature: PMID:7521911, PMID:1280334, PMID:1279699, PMID:25099801
